Cyp4f13 mouse PMID:31102955
Organism: Mus musculus
Type: Gene Ontology causal activity model
Gene products: Cyp4f13

Activities:
1. activity of Cyp4f13 [mutant phenotype: PMID 31102955]
   is causally upstream of or within step 2 (macrophage migration) [mutant phenotype: PMID 31102955]

2. macrophage migration
   happens during: response to leukotriene B4 [PMID 31102955]

3. activity of Cyp4f13 [mutant phenotype: PMID 31102955]
   is causally upstream of or within artery development [mutant phenotype: PMID 31102955]